A drug

## Properties
  Formula: C25H48N6O8. HCl
  Exact mass: 596.3300
  Mol weight: 597.14

## Efficacy
  Antidote (iron), Chelating agent

## Interactions
  DDI search

## Class
  Vitamin and mineral
  DG01692  Chelator
  DG01691  Iron chelator

Name of this drug: Deferoxamine hydrochloride (USAN)
KEGG drug D07780
Also called: Desferal (TN)

## Classification
  Anatomical Therapeutic Chemical (ATC) classification > V VARIOUS > V03 ALL OTHER THERAPEUTIC PRODUCTS > V03A ALL OTHER THERAPEUTIC PRODUCTS > V03AC Iron chelating agents > V03AC01 Deferoxamine
  Drug groups > Vitamin and mineral > DG01692  Chelator > DG01691  Iron chelator > DG01159  Deferoxamine

## Comment
  ATC code: V03AC01
  Chemical structure group: DG01159
  Product (DG01159): D01186<JP/US>

## Cross-references
  CAS: 1950-39-6
  PubChem: 96024478
  LigandBox: D07780
  J-GLOBAL: J220.072D J244.832G
